# RINT1-USE1-ZW10 subcomplex

Organism: Homo sapiens
Source: CORUM
Cell line: HeLa cells; 293T cells
Purification: coimmunoprecipitation; far western blotting
Reference: PMID 15029241

p31, RINT-1 and ZW10 form a subcomplex in the syntaxin 18 complex. ZW10 is known to be a component of the kinetochores and plays an important role in termination of the spindle checkpoint. ZW10 is involved in membrane trafficking between the endoplasmic reticulum and Golgi. Sequence comparison suggests that p31 is a mammalian ortholog of Use1p/Slt1p.

Subunits (3):
- RINT1 (RAD50 interactor 1): RAD50-interacting protein 1
- USE1 (unconventional SNARE in the ER 1): Vesicle transport protein USE1
- ZW10 (zw10 kinetochore protein): Centromere/kinetochore protein zw10 homolog

Synonyms: RINT1-ZW10-p31 subcomplex
Functions: kinetochore; endoplasmic reticulum; spindle checkpoint signaling
